Organism: Saccharomyces cerevisiae S288C
Source: Saccharomyces Genome Database

Activated targets (2):
- TIF4632 (YGL049C), translation initiation factor eIF4G: Western blot, cellular response to glucose starvation; cellular response to glucose starvation
- TIF4631 (YGR162W), translation initiation factor eIF4G: Western blot, cellular response to glucose starvation; cellular response to glucose starvation

Regulator: KSP1
Regulator gene: YHR082C, putative serine/threonine protein kinase KSP1
